Methionine metabolism: transsulfuration and hydrogen sulfide synthesis
S-ADENOSYLMETHIONINE IN LIVER HEALTH, INJURY, AND CANCER. Shelly C. Lu, et al. Physiol Rev. ;92(4):1515-1542. PMC3698976, F3

Methionine metabolism: transsulfuration and hydrogen sulfide synthesis. A: the transsulfuration pathway links AdoMet to cysteine biosynthesis. Here homocysteine is converted to cysteine (the rate-limiting precursor for glutathione) via a two-step enzymatic process catalyzed by cystathionine β-synthase (CBS) and cystathionase (CSE), both requiring vitamin B6. α-Ketobutyrate, the other product of cystathionine cleavage, is further metabolized by the mitochondria through the Kreb's cycle. B: hydrogen sulfide synthesis. Although the classical role of CBS and CSE is to generate cystathionine and cysteine, respectively, these two enzymes catalyze multiple hydrogen sulfide (H2S)-generating reactions using cysteine and homocysteine as substrates. The predominant H2S-generating reactions are shown in red. A third pathway uses aspartate aminotransferase (AST) to yield mercaptopyruvate, which is further converted into H2S in a reaction catalyzed by mercaptopyruvate sulfurtransferase (MST). The function of this pathway is primarily catabolic.
